Text mining of the figure suggests these Homo sapiens genes: TLR4, IL1B, MYD88, TLR9, STAT3, JAK2, SYK, PLCG2, C3, TRAF6, TLR2, TMPRSS2, IRAK4, TLR7, ACE2

Caption: Different Pathways of platelet activation in COVID-19.A) Direct interaction of virus with platelets: The SARS-CoV-2 - may engage with platelet receptors such as ACE2 and CD147 and activate various intracellular signaling pathways. Platelets also endocytose SARS-CoV-2 or its RNA, creating an inflammasome in which the AKT and P38-MAPK pathways are activated when SARS-CoV-2 RNA interacts with TLR7. Followed by TLR7 engagement with virus RNA, an adaptor protein, MYD88, activates other adaptor proteins such as IRAK1, IRAK4, TRAF6 (that activate AKT and P38-MAPK pathways), and TAK1, IKK, SNAP-23 (that lead to C3 release and C3-induced NETosis). Generally, these activating pathways lead to enhanced expression of P-selectin and CD40L, increased platelet-leukocyte interactions and PLAs formation. B). The effect of cytokine storms on platelets: Overexpression of inflammatory cytokines such as IL-6, IL-1, and TNF-α may activate jak2/STAT3 and its cross-talk with GPVI/collagen signaling, P38/MAPK, and NF-κB, respectively, leading to platelet hyperactivation. C) SARS-CoV-2-induced tissue/endothelial damage: DAMPs and mt-DNA released by damaged tissues and endothelial cells are sensed with TLR4 and TLR9 and activate NF-κB/PKC-ERK and IRAK1/PI3K-AKT respectively, leading to platelet activation D). Leukocyte-induced platelet activation: Leukocytes may activate platelets through their released mediators. Here, in a conserved milieu, leucocyte derived NET components and cathelicidin (interacting with TLR2, 4, and GPVI, respectively), chemokines/chemoattractants (particularly PAF interacting with GPCRs) as well as ROS and proteolytic enzymes (that induce the generation of fibrin interacting with GPVI), promote platelet activation and pro-coagulant function.Abbreviations: ACE2: Angiotensin-converting enzyme-2; AKT: protein kinase B; GPCRs: G protein–coupled receptors; IKK: IκB kinase; IRAK: Interleukin-1 receptor-associated kinase; JAK: Janus kinase; JNK: c-Jun N-terminal kinase (a major signaling cassettes of MAPK signaling pathway); MAPK: mitogen-activated protein kinase (MAPK) MYD88: Myeloid differentiation primary response 88; NET: neutrophil extracellular trap; NF-κB: nuclear factor-kB; PAF: platelet activating factor; PLA: platelet-leukocyte aggregations; PLC: phospholipase C; PKC: Protein kinase C; ROS: reactive oxygen species; SNAP-23: Synaptosomal-associated protein 23; Src: sarcoma virus tyrosine kinase; SYK: spleen tyrosine kinase; TAK: transforming growth factor-β-activated kinase; TLR: toll like receptor; TNF: tumor necrosis factor; TRAF: Tumor necrosis factor receptor–associated factor.
Paper: Platelet-leukocyte crosstalk in COVID-19: How might the reciprocal links between thrombotic events and inflammatory state affect treatment strategies and disease prognosis?. Mehran Ghasemzadeh, et al. Thromb Res. 2022 May;213:179-194. PMC8969450, F2
Pathway figure: Platelet-leukocyte crosstalk in COVID-19: How might the reciprocal links between thrombotic events and inflammatory state affect treatment strategies and disease prognosis?
